Possible Homo sapiens genes, matched automatically to the figure's text: LRP6, LRP5, APC, CTNNB1, RYK, JUN, RHOA, RHO
Possible Mus musculus genes, matched automatically to the figure's text: pcp, Lrp6, Lrp5, Apc, Ctnnb1, Ryk, Jun, Rhoa, Rho

Caption: Canonical and non-canonical Wnt signaling pathways. From left to right Canonical Wnt/β-catenin. In the absence of canonical Wnt ligands (inactive state), the β-catenin destruction complex (AXIN, APC, DVL, CK1, and GSK3) allows the phosphorylation of β-catenin, which promotes its ubiquitination and proteasomal degradation, leading to repressed expression of Wnt/β-catenin target genes. Conversely, in presence of Wnt ligands (active state), the receptor complex composed of Frizzled and LRP5/6 recruits the destruction complex of β-catenin, which accumulates in the cytoplasm and translocate into the nucleus to promote Wnt/β-catenin target genes transcription. Non-canonical Wnt pathways. In the Wnt/PCP pathway, non-canonical Wnt ligands bind Ryk/Ror-Frizzled receptors and recruit Dvl leading to the activation of RhoA/ROCK and RAC/JNK. In the Wnt/Ca2+pathway, the interaction of non-canonical Wnt ligands with Ryk/Ror-Frizzled increases the concentration of intracellular Ca2+ and activate downstream kinases and components of the signaling cascade.
Paper: Wnt/β-Catenin-Dependent Transcription in Autism Spectrum Disorders. Mario O. Caracci, et al. Front Mol Neurosci. 2021;14:764756. PMC8632544, F1
Pathway figure: Wnt/Beta-Catenin-Dependent Transcription in Autism Spectrum Disorders
